Pathway figure: An integrative framework from biomarker discovery to precision management in Cardiovascular-Kidney-Metabolic (CKM) syndrome
Paper: Emerging multidimensional biomarker system for cardiovascular-kidney-metabolic syndrome: from multi-omics integration to clinical artificial intelligence. Fei-Hong Li, et al. Cardiovasc Diabetol. 2026;25(NA). PMC13274112, F3

Caption: An integrative framework from biomarker discovery to precision management in Cardiovascular-Kidney-Metabolic (CKM) syndrome. This figure outlines the translational pathway, from foundational technological platforms to AI-enabled clinical decision-making. The discovery and validation of novel biomarkers are driven by three synergistic platforms: dried blood spot technology facilitates equitable, large-scale screening; multi-organ-on-a-chip systems model physiologically relevant inter-organ crosstalk; and integrated multi-omics and computational biology decode molecular heterogeneity and enable data-driven patient stratification. Collectively, these platforms underpin a multidimensional biomarker system that captures core pathological axes of CKM. Artificial intelligence serves as the central integrator, synthesizing these high-dimensional data to refine risk prediction (e.g., enhancing PREVENT equations), map dynamic risk trajectories, and power clinical decision support systems. This enables biomarker-guided therapeutic prioritization and paves the way for a proactive, closed-loop intervention system for precision management of CKM. The figure was created with BioRender.com
